Pathway figure: The ABCs of wheeze: Asthma and bacterial communities
Paper: The ABCs of wheeze: Asthma and bacterial communities. Naomi G. Wilson, et al. PLoS Pathog. 2019 Apr;15(4):e1007645. PMC6483249, F1
Text mining of the figure suggests these Homo sapiens genes: IL17A, IL5, IL13, IL4, PSMB6, YY1, DLL1, SPACA9, SPG21

Caption: (A) SCFAs produced by gut microbiota enhance bone marrow production of dendritic cells and macrophages with increased phagocytic capacity but reduced ability to stimulate Th2 responses in the lung []. (B) Bacteria found in the airway have been associated with increased markers of Th17 inflammation [,,]. (C) Microbially derived metabolites may directly stimulate or inhibit [] Th2 development []. (D) Microbially derived SCFAs found in the healthy gut promote Treg differentiation [], whereas metabolites like DiHOME produced by asthmatic gut microbiota inhibit Treg proliferation []. (E) Viral respiratory tract infections are associated with increased risk for asthma and exacerbations []. (F) S. aureus colonizes the skin of AD patients depleted of antimicrobial peptides by allergic inflammation and carries virulence factors that influence the host immune system to sustain the inflamed state. S. aureus delta toxin, for example, acts on pathways not associated with immunoglobulin E to stimulate mast-cell degranulation near the site of colonization []. Investigating the precise mechanisms by which bacteria can worsen or mitigate asthma and allergic inflammation will offer novel probiotic candidates and biomarkers with therapeutic potential. AD, atopic dermatitis; DiHOME, 12,13-dihydroxy-9Z-octadecenoic acid; IL, interleukin; SCFA, short-chain fatty acid; Th2, T-helper 2; Th17, T-helper 17; Treg, T regulatory cell.
